Organism: Bos taurus
Type: enzyme
EC: 4.1.99.22, 4.6.1.17
General function: Coenzyme transport and metabolism
Specific function: Isoform MOCS1A and isoform MOCS1B probably form a complex that catalyzes the conversion of 5'-GTP to cyclic pyranopterin monophosphate (cPMP). MOCS1A catalyzes the cyclization of GTP to (8S)-3',8-cyclo-7,8-dihydroguanosine 5'-triphosphate and MOCS1B catalyzes the subsequent conversion of (8S)-3',8-cyclo-7,8-dihydroguanosine 5'-triphosphate to cPMP.

## Pathways
Cofactor biosynthesis; Molybdopterin biosynthesis

## Associated metabolites
Iron; S-Adenosylmethionine

Protein: Molybdenum cofactor biosynthesis protein 1 (gene MOCS1, UniProt Q1JQD7, BMDBP01583)